# RAPH1
Organism: Homo sapiens

Complexes listed under this subunit:
RAPH1 x2 [PDB; PDB:4gmv, PDB:4gn1]